D-galactosamine and N-acetyl-D-galactosamine degradation

Organisms with evidence: Shewanella sp. ANA-3, Escherichia coli O157:H7, Escherichia coli str. K-12 substr. MG1655, Staphylococcus aureus
Source: MetaCyc

Reactions in order:
1. H2O + N-acetyl-D-galactosamine 6-phosphate => D-galactosamine 6-phosphate + acetate (EC 3.5.1.25; 3.5.1.80-RXN)
   enzyme: N-acetylgalactosamine-6-phosphate deacetylase [Shewanella sp. ANA-3], encoded by agaAII (Shewana3_2697)
   enzyme: N-acetylglucosamine-6-phosphate deacetylase [Escherichia coli], encoded by agaA (Z4489)
2. D-galactosamine 6-phosphate + H2O => D-tagatofuranose 6-phosphate + ammonium (EC 3.5.99.-; RXN-13548)
   enzyme: D-galactosamine-6-phosphate deaminase/isomerase [Shewanella sp. ANA-3], encoded by agaS (Shewana3_2699)
   enzyme: D-galactosamine-6-phosphate deaminase/isomerase [Escherichia coli], encoded by agaS (ECs4016)
3. D-tagatofuranose 6-phosphate + ATP => H+ + D-tagatofuranose 1,6-bisphosphate + ADP (EC 2.7.1.144; TAGAKIN-RXN)
   enzyme: tagatose-6-phosphate kinase [Escherichia coli], encoded by pfkB (b1723); located in cytosol
   enzyme: 6-phosphotagatose kinase [Escherichia coli], encoded by pfkA (Z5460)
   enzyme: D-tagatose-6-phosphate kinase [Staphylococcus aureus], encoded by lacC (MW2119); cofactors: Mg2+; activated by K+, ammonium, Rb+, Cs+; inhibited by Na+, Li+
4. D-tagatofuranose 1,6-bisphosphate => glycerone phosphate + D-glyceraldehyde 3-phosphate (EC 4.1.2.40; TAGAALDOL-RXN)
   enzyme: tagatose-1,6-bisphosphate aldolase [Escherichia coli], encoded by gatY (b2096) + gatZ (b2095); located in cytosol
   enzyme: tagatose-1,6-bisphosphate aldolase [Escherichia coli], encoded by kbaY (b3137) + kbaZ (b3132); cofactors: Zn2+; located in cytosol
   enzyme: D-tagatose-1,6-diphosphate aldolase [Staphylococcus aureus], encoded by lacD (SA1994); inhibited by sodium tetrahydridoborate
   enzyme: D-tagatose-1,6-bisphosphate aldolase [Escherichia coli], encoded by kbaZ (Z4484) + kbaY (Z4491)

Genes (11): agaAII, agaA, agaS, pfkB, pfkA, lacC, gatY, gatZ, kbaY, kbaZ, lacD

Identifier: PWY-7395
Pathway class: Sugar Degradation
Linked pathways: D-glyceraldehyde 3-phosphate -> Glycolysis; glycerone phosphate -> Glycolysis
Expected taxonomic range: Pseudomonadota
